Type: phenotype
Organism: Homo sapiens

Curated causal relations that act on it:
Late macropinosomes (phenotype) up-regulates [this phenotype] (indirect).
  Evidence (PMID 39000072; Homo sapiens): The fusion of matured macropinosomes with lysosomes is promoted by TRPML1, and degradation of macropinosomes is inhibited by mTORC1.

MCOLN1 (Mucolipin-1) up-regulates [this phenotype] (indirect).
  Evidence (PMID 39000072; Homo sapiens): The fusion of matured macropinosomes with lysosomes is promoted by TRPML1, and degradation of macropinosomes is inhibited by mTORC1.

mTORC1 (complex: MTOR, RPTOR, DEPTOR, AKT1S1, MLST8) down-regulates the activity of [this phenotype] (indirect).
  Evidence (PMID 39000072; Homo sapiens): The fusion of matured macropinosomes with lysosomes is promoted by TRPML1, and degradation of macropinosomes is inhibited by mTORC1.

Regulated entity: Lysosome fusion
Identifier: SIGNOR-PH231